# DesT regulon

Organism: Pseudomonas aeruginosa PAO1
Source: RegPrecise 3
Regulator type: Transcription factor
Regulation mode: repressor
Size: 3 genes in 2 operons
Method: comparative genomics reconstruction; positions are relative to the first gene's start codon

Regulated operons:
- fabA. Site: AGTGAACATCTGTTCGCC at -153 (score 5.6). Genes: fabA (PA1610): 3-hydroxydecanoyl-[acyl-carrier-protein] dehydratase (EC 4.2.1.60).
- desC-desB. Site: AGTGAACGCTTGTTGACT at -73 (score 5.3). Genes: desC (PA4889): Flavodoxin reductases (ferredoxin-NADPH reductases) family 1; desB (PA4888): Acyl-CoA delta-9-desaturase, DesB.

Biological process: Fatty acid biosynthesis
Effector: Unsaturated acyl-CoA; Unsaturated acyl-ACP
Regulator family: TetR
Regulator locus tag: PA4890
Regulog: DesT - Pseudomonadaceae
